mono-(2-ethylhexyl)phthalate
Chrysemys picta, Comparative Toxicogenomics Database, MeSH C016599

Interactions in context:
- mono-(2-ethylhexyl)phthalate binds to and results in increased activity of ESR1 protein (PMID 33049310)
- mono-(2-ethylhexyl)phthalate binds to and results in decreased activity of THRA protein (PMID 33049310)
